Automatic matches of the figure's words to Homo sapiens gene names (unchecked): AR, SFN, CAT, KEAP1

Caption: Graphical abstract shows the protective mechanism of SFN against Ar-induced damage in the kidney tissue via PI3K/Akt-mediated Nrf2 signaling pathway
Paper: Sulforaphane potentially attenuates arsenic-induced nephrotoxicity via the PI3K/Akt/Nrf2 pathway in albino Wistar rats. Shanmugam Thangapandiyan, et al. Environ Sci Pollut Res Int. 2019;26(12):12247-12263. PMC6476857, F12
Pathway figure: Graphical abstract shows the protective mechanism of SFN against Ar-induced damage in the kidney tissue via PI3K/Akt-mediated Nrf2 signaling pathway
